AgrB regulon
Escherichia coli K-12 MG1655, RegulonDB 14.5

Encoded by: agrB
Also called: AgrB
Regulator type: small RNA
Targets: 1 genes (0 activated, 1 repressed, 0 both)
Sequences: binding site in capitals, flanks in lower case

Regulated transcription units and genes:
- dinQ: dinQ, membrane toxin DinQ
    repressor, site ttaactgatgCTCTGGCCGGAGTGAGAGAGTTCTTATCTAAcaatgagaca at -91.0 from the first gene; weak evidence (inferred by a human based on computational evidence; inferred from high throughput direct assay). PMID 27651528
